Reaction: PMF [side 1] + D-threose [side 1] = PMF [side 2] + D-threose [side 2]
Mass and charge balanced. Transport between compartments.
Compounds:
- PMF (MNXM01; mnx:PMF), H, charge 1, SMILES [H+]
- D-threose (MNXM741633; chebi:28587), C4H8O4, charge 0, SMILES O=C[C@@H](O)[C@H](O)CO

The same reaction in each source database:
- ModelSEED: H+ [outside] + butane, 2,3,4-trihydroxy-, (R*,S*)- [outside] = H+ [inside] + butane, 2,3,4-trihydroxy-, (R*,S*)- [inside]

Names: TRANS-RXNAVI-26524.ce.brachyexp.THREOSE_THREOSE

Source identifiers: ModelSEED rxn29666
MetaNetX MNXR178948
